Pathway: UMP biosynthesis via de novo pathway
Organism: Endomicrobium trichonymphae

Class: Pyrimidine metabolism

Sub-pathway: (S)-dihydroorotate from bicarbonate
Step 2 of 3: Aspartate carbamoyltransferase catalytic subunit, gene pyrB (TGRD_748), UniProt B1GYY8, EC 2.1.3.2
  carbamoyl phosphate + L-aspartate = N-carbamoyl-L-aspartate + phosphate + H(+) [RHEA:20013]
  Function: Catalyzes the condensation of carbamoyl phosphate and aspartate to form carbamoyl aspartate and inorganic phosphate, the committed step in the de novo pyrimidine nucleotide biosynthesis pathway.
  Evidence for the pathway: by sequence model
Step 3 of 3: Dihydroorotase, gene pyrC (TGRD_747), UniProt B1GYY7, EC 3.5.2.3
  (S)-dihydroorotate + H2O = N-carbamoyl-L-aspartate + H(+) [RHEA:24296]
  Cofactors: Zn(2+)
  Function: Catalyzes the reversible cyclization of carbamoyl aspartate to dihydroorotate.
  Evidence for the pathway: by sequence model

Sub-pathway: orotate from (S)-dihydroorotate (NAD(+) route)
Step 1 of 1: Dihydroorotate dehydrogenase B (NAD(+)), catalytic subunit, gene pyrD (TGRD_743), UniProt B1GYY3, EC 1.3.1.14
  (S)-dihydroorotate + NAD(+) = orotate + NADH + H(+) [RHEA:13513]
  Cofactors: FMN
  Location: Cytoplasm
  Function: Catalyzes the conversion of dihydroorotate to orotate with NAD(+) as electron acceptor.
